Relations of Homo sapiens ASS1 in PathBank, through Pathway Commons
Pathway Commons derived these pairs by rule from the database's reactions. Any PMIDs belong to those reactions, and may not test the pair.

ASS1 catalyses a step that follows the step catalysed by PAICS.
ASS1 catalyses a step that precedes the step catalysed by AK1 [PMID 518841, 6766737]; AMPD1 [PMID 518841, 1429593, 6766737, 9857047, 17496144, 18263583 and 2 more]; APRT; ENPP1; PRPS1L1; SEPHS2.